MNXR201136: reaction in the MetaNetX namespace

Reaction: adenosine 3',5'-bisphosphate + 3alpha,17alpha-dihydroxy-5beta-androstane-11-one-17beta-carboxylate 3-O-(3-sulfo-beta-D-glucuronate) + H(+) = 3'-phosphoadenylyl sulfate + 3alpha,17alpha-dihydroxy-5beta-androstane-11-one-17beta-carboxylate 3-O-(beta-D-glucuronate)
Mass and charge balanced.

The same reaction in each source database:
- Rhea 68692: 3alpha,17alpha-dihydroxy-5beta-androstane-11-one-17beta-carboxylate 3-O-(beta-D-glucuronate) + 3'-phosphoadenylyl sulfate = 3alpha,17alpha-dihydroxy-5beta-androstane-11-one-17beta-carboxylate 3-O-(3-sulfo-beta-D-glucuronate) + adenosine 3',5'-bisphosphate + H(+)
